(S)-Scoulerine (cpd01427) in ModelSEED biochemistry

formula C19H21NO4, charge 0, mass 327.0; SMILES COc1cc2c(cc1O)[C@@H]1Cc3ccc(OC)c(O)c3CN1CC2; InChIKey KNWVMRVOBAFFMH-HNNXBMFYSA-N

Synonyms: (-)-scoulerine; (13aS)-3,10-dimethoxy-5,8,13,13a-tetrahydro-6H-isoquino[3,2-a]isoquinoline-2,9-diol; (13aS)-5,8,13,13a-Tetrahydro-3,10-dimethoxy-6H-dibenzo[a,g]quinolizine-2,9-diol; (13aS)-5,8,13,13a-tetrahydro-3,10-dimethoxy-6H- dibenzo[a,g]quinolizine-2,9-diol; (13aS)-5,8,13,13a-tetrahydro-3,10-dimethoxy-6H-dibenzo[a,g]quinolizine-2,9-diol; (13as)-5, 8,13,13a-tetrahydro-3,10-dimethoxy-6H-dibenzo[a,g]quinolizine-2,9-diol; S-scoulerine

KEGG C02106; MetaCyc S-SCOULERINE; ChEBI 17129

Formed in:
- O2 + (+)-Reticuline => H2O2 + H+ + (S)-Scoulerine (rxn02710, EC 1.21.3.3)
Consumed in:
- NADPH + O2 + H+ + (S)-Scoulerine => 2 H2O + NADP + (S)-Cheilanthifoline (rxn02712, EC 1.14.21.2)
- S-Adenosyl-L-methionine + (S)-Scoulerine <=> S-Adenosyl-homocysteine + H+ + Isocorypalmine (rxn02713, EC 2.1.1.117)
- FAD + (S)-Scoulerine <=> 2 H+ + FADH2 + dehydroscoulerine (rxn21195, EC 1.21.3.-)
- S-Adenosyl-L-methionine + (S)-Scoulerine <=> S-Adenosyl-homocysteine + H+ + (S)-2-methylscoulerine (rxn41001)
- O2 + (S)-Scoulerine + Reduced flavin <=> 2 H2O + H+ + Flavin + (S)-nandinine (rxn41147, EC 1.14.19.73)
- 2 O2 + (S)-Scoulerine => 2 H2O2 + dehydroscoulerine (rxn43634, EC 1.21.3.-)
- O2 + (S)-Scoulerine + Reduced flavin <=> 2 H2O + H+ + (S)-Cheilanthifoline + Flavin (rxn44672, EC 1.14.19.65)
- O2 + (S)-Scoulerine + reduced [NADPH--hemoprotein reductase] <=> 2 H2O + H+ + (S)-Cheilanthifoline + oxidized [NADPH--hemoprotein reductase] (rxn49352)
- O2 + (S)-Scoulerine + reduced [NADPH--hemoprotein reductase] <=> 2 H2O + H+ + (S)-nandinine + oxidized [NADPH--hemoprotein reductase] (rxn52945)